Reaction: 2 a reduced ferredoxin [iron-sulfur] cluster + 2 H(+) + O2 + choline = 2 an oxidized ferredoxin [iron-sulfur] cluster + betaine aldehyde hydrate + H2O
Mass and charge balanced.
Compounds:
- a reduced ferredoxin [iron-sulfur] cluster (MNXM169; metacycM:Reduced-ferredoxins), Fe2S2*8, charge 1, SMILES [*][*][Fe+2]1([*][*])[S-2][Fe+3]([*][*])([*][*])[S-2]1
- H(+) (MNXM1; mnx:PROTON), H, charge 1, SMILES [H+]
- O2 (MNXM735438; chebi:15379), O2, charge 0, SMILES O=O
- choline (MNXM90; chebi:15354), C5H14NO, charge 1, SMILES C[N+](C)(C)CCO
- an oxidized ferredoxin [iron-sulfur] cluster (MNXM178; metacycM:Oxidized-ferredoxins), Fe2S2*8, charge 2, SMILES [*][*][Fe+3]1([*][*])[S-2][Fe+3]([*][*])([*][*])[S-2]1
- betaine aldehyde hydrate (MNXM7131; chebi:15870), C5H14NO2, charge 1, SMILES C[N+](C)(C)CC(O)O
- H2O (WATER; mnx:WATER), H2O, charge 0, SMILES [H]O[H]

The same reaction in each source database:
- KEGG: Choline + Oxygen + 2 Reduced ferredoxin + 2 H+ <=> Betaine aldehyde hydrate + H2O + 2 Oxidized ferredoxin
- MetaCyc: choline + dioxygen + 2 a reduced ferredoxin [iron-sulfur] cluster + 2 H+ => betaine aldehyde hydrate + H2O + 2 an oxidized ferredoxin [iron-sulfur] cluster
- ModelSEED: O2 + 2 H+ + Choline + 2 Reducedferredoxin = H2O + Betaine aldehyde hydrate + 2 Oxidizedferredoxin

Names: choline,reduced-ferredoxin:oxygen oxidoreductase; R05739; rxn1462_x; choline monooxygenase
EC numbers: 1.14.15.7 (choline monooxygenase)
Source identifiers: KEGG R05739, MetaCyc RXN1F-357, ModelSEED rxn06954, ModelSEED rxn31787
MetaNetX MNXR109795
